Pik3r1 (phosphoinositide-3-kinase regulatory subunit 1)
Rattus norvegicus, PhosphoSitePlus regulatory sites

Protein type: KINASE; Kinase, lipid; Motility/polarity/chemotaxis
UniProt: Q63787

Modified sites with a known effect (1):
- Y467 phosphorylation: SREYDRLyEEYTRTS | domain PI3K_P85_iSH2 | process: apoptosis, inhibited; signaling pathway regulation | note: JNK/PI3K/Akt pathway; PI3K/AKT pathway | PMID 24481440; 36614217
